# leucine-rich repeat-containing protein 16
KEGG ortholog K20493
Symbol: LRRC16, CARMIL

## Diseases
T-B-Severe combined immunodeficiency (H00092)

## Functional classification
KEGG Orthology (KO) > Brite Hierarchies > Protein families: genetic information processing > Membrane trafficking
Membrane trafficking > Others > Actin-binding proteins > Nucleation-promoting factors (NPFs)

## Genes in model organisms
Homo sapiens (human): CARMIL2, CARMIL1, CARMIL3
Mus musculus (house mouse): Carmil2, Carmil3, Carmil1
Drosophila melanogaster (fruit fly): LRR
Caenorhabditis elegans (nematode): crml-1
Rattus norvegicus (rat): Carmil1, Carmil2, Carmil3
Danio rerio (zebrafish): carmil3, carmil2

## References
Liang Y et al. Distinct roles for CARMIL isoforms in cell migration. Mol Biol Cell 20:5290-305 (2009) doi:10.1091/mbc.E08-10-1071
